Histidine biosynthesis in an organism that the file does not name
Subsystem of OptFlux repository model iMA871, a genome-scale metabolic model of an organism that the file does not name. It holds 10 reactions and 11 genes.

1. Ribose-phosphate pyrophosphokinase (383), EC 2.7.6.1
   D-Ribose 5-phosphate_C5H11O8P + ATP_C10H16N5O13P3 <-> 5-Phospho-alpha-D-ribose 1-diphosphate_C5H13O14P3 + AMP_C10H14N5O7P  (cytoplasm)
   Genes: (g52363 or g204746) or g209842

2. ATP phosphoribosyltransferase (384), EC 2.4.2.17
   5-Phospho-alpha-D-ribose 1-diphosphate_C5H13O14P3 + ATP_C10H16N5O13P3 -> N1-(5-Phospho-D-ribosyl)-ATP + Pyrophosphate_H4O7P2  (cytoplasm)
   Genes: g54800

3. phosphoribosyl-ATP diphosphatase (385), EC 3.6.1.31
   H2O_H2O + N1-(5-Phospho-D-ribosyl)-ATP -> N1-(5-Phospho-D-ribosyl)-AMP + Pyrophosphate_H4O7P2  (cytoplasm)
   Genes: g205513

4. phosphoribosyl-AMP cyclohydrolase (386), EC 3.5.4.19
   H2O_H2O + N1-(5-Phospho-D-ribosyl)-AMP -> 5-(5-Phospho-D-ribosylaminoformimino)-1-(5-phosphoribosyl)-imidazole-4-carboxamide  (cytoplasm)
   Genes: g205513

5. 1-(5-phosphoribosyl)-5-[(5-phosphoribosylamino)methylideneamino]imidazole-4-carboxamide isomerase (387), EC 5.3.1.16
   5-(5-Phospho-D-ribosylaminoformimino)-1-(5-phosphoribosyl)-imidazole-4-carboxamide -> N-(5'-Phospho-D-1'-ribulosylformimino)-5-amino-1-(5''-phospho-D-ribosyl)-4-imidazolecarboxamide  (cytoplasm)
   Genes: g51056

6. Glutamine amidotransferase:cyclase/imidazole glycerol phosphate synthase (388), EC 2.4.2.-
   N-(5'-Phospho-D-1'-ribulosylformimino)-5-amino-1-(5''-phospho-D-ribosyl)-4-imidazolecarboxamide + L-Glutamine_C5H10N2O3 -> D-erythro-1-(Imidazol-4-yl)glycerol 3-phosphate_C6H11N2O6P + AICAR + L-Glutamate_C5H9NO4  (cytoplasm)
   Genes: g198031

7. Imidazoleglycerol-phosphate dehydratase (389), EC 4.2.1.19
   D-erythro-1-(Imidazol-4-yl)glycerol 3-phosphate_C6H11N2O6P -> H2O_H2O + 3-(Imidazol-4-yl)-2-oxopropyl phosphate_C6H9N2O5P  (cytoplasm)
   Genes: g200493

8. Histidinol phosphatase (391), EC 3.1.3.15
   H2O_H2O + L-Histidinol phosphate_C6H12N3O4P -> Orthophosphate_H3O4P + L-Histidinol_C6H11N3O  (cytoplasm)
   Genes: g56528

9. Histidinol dehydrogenase (392), EC 1.1.1.23
   H2O_H2O + L-Histidinol_C6H11N3O + 2 NAD(+)_C21H27N7O14P2 -> 2 NADH_C21H29N7O14P2 + L-Histidine_C6H9N3O2  (cytoplasm)
   Genes: g56640

10. Histidinol-phosphate aminotransferase (390), EC 2.6.1.9
   L-Glutamate_C5H9NO4 + 3-(Imidazol-4-yl)-2-oxopropyl phosphate_C6H9N2O5P -> 2-Oxoglutarate_C5H6O5 + L-Histidinol phosphate_C6H12N3O4P  (cytoplasm)
   Genes: g171507